A compound

[Properties]
  Formula: CCl4
  Exact mass: 151.8754
  Mol weight: 153.82

This compound is Carbon tetrachloride.
KEGG compound C07561
Also called: Tetrachloromethane

[Cross-references]
  CAS: 56-23-5
  PubChem: 9764
  ChEBI: 27385
  J-GLOBAL: J2.317E
